Data on one enzyme class from the literature (BRENDA)
Natural substrates and products in Mus musculus: isoform LASS5 preferentially produces C14:0 and C16:0 ceramides [Mizutani 2005]; palmitoyl-CoA + a sphingoid base -> an N-(palmitoyl)-sphingoid base + CoA [Mizutani 2005]
Substrates and products in Mus musculus: myristoyl-CoA + a sphingoid base -> N-(myristoyl)-sphingoid base + CoA [Choi 2018]; the enzyme is higly selective toward palmitoyl-CoA as acyl donor [Lahiri 2005]; palmitoyl-CoA + a sphingoid base -> an N-(palmitoyl)-sphingoid base + CoA [Lahiri 2005]; stearoyl-CoA + a sphingoid base -> an N-(stearoyl)-sphingoid base + CoA (about 10% of the activity with palmitoyl-CoA) [Lahiri 2005]
Inhibitors (-) in Mus musculus: fumonisin B1 [Lahiri 2005, Xu 2005]
Function in Mus musculus: physiological function skeletal muscle from mice deficient of either CerS1 or CerS5 shows reduced caliber sizes of both slow (type 1) and fast (type 2) muscle fibers, fiber grouping, and fiber switch to type 1 fibers. CerS1- and CerS5-deficient mice exhibit reduced twitch and tetanus forces of musculus extensor digitorum longus [Tosetti 2019]; physiological function (inhibition of isoform Cers5 by fuminisin B1 or siRNA suppresses myristate-induced C14-ceramide generation and X-box binding protein XBP1 splicing. Increased XBP1 splicing induces the downstream expression of IL-6 in a isoforms CerS5/6-dependent manner. A myristate-enriched milk fat-based diet, but not a lard-based diet, increases C14-ceramide, XBP1 splicing, and IL-6 expression in vivo) [Choi 2018]; physiological function (overexpression of LASS elevates the synthesis of (dihydro)ceramides selectively enriched in palmitic acid) [Lahiri 2005]; physiological function (CerS5 is essential to maintain cellular C16:0 sphingolipid pools in lung, spleen, muscle, liver, and white adipose tissue. In CerS5-deficient mice, glycerophospholipid levels are not altered, while in skeletal muscle, liver, and spleen, C16:0-ceramide levels aere altered independent of feeding conditions. The loss of CerS5 is associated with reduced weight gain and improved systemic health, including maintenance of glucose homeostasis and reduced white adipose tissue inflammation after high fat diet challenge) [Gosejacob 2016]; physiological function exogenously expressed LASS5 in lung epithelia triggers increased ceramide synthesis, knockdown studies using fumonisin B1 or LASS5 siRNA reduce ceramide synthase activity by 78% or 45%, respectively. Overexpression of LASS5 also reduces phosphatidylcholine synthesis. Maximal inhibition is achieved when LASS5 is coexpressed with a plasmid encoding a neutral sphingomyelinase involved in sphingomyelin hydrolysis [Xu 2005]
Expression in Mus musculus: the expression of CerS1 and CerS5 mRNA, encoding the ceramide synthases with substrate preference for C16:0 and C18:0 acyl chains, respectively, is downregulated in skeletal muscle of aged mice (down-regulated) [Tosetti 2019]; pulmonary LASS5 is developmentally regulated, but its expression is spatially and gender nonspecific additional information [Xu 2005]; down-regulated (presence of fenritinide leads to transcriptional downregulation of Cers5) [Garic 2017]
Localisation in Mus musculus: membrane membrane-associated [Xu 2005]
Source tissue in Mus musculus: skeletal muscle the expression of CerS1 and CerS5 mRNA, encoding the ceramide synthases with substrate preference for C16:0 and C18:0 acyl chains, respectively, is downregulated in skeletal muscle of aged mice [Tosetti 2019]; kidney (high expression level) [Mizutani 2005]; testis (highest expression level) [Mizutani 2005]; epithelium [Choi 2018, Xu 2005]; intestine [Choi 2018]; liver [Gosejacob 2016]; lung [Gosejacob 2016]; muscle [Gosejacob 2016]; spleen [Gosejacob 2016]; white adipose tissue [Gosejacob 2016]; lung LASS5 is the predominant ceramide synthase isoform detected in lung epithelia [Xu 2005]
Post-translational modification in Mus musculus: glycoprotein (protein is N-glycosylated) [Mizutani 2005]
Cloning in Mus musculus: expression in HEK 293T cell [Mizutani 2005]
Application in Mus musculus: medicine (CerS5-dependent ceramide synthesis has a strong impact in white adipose tissue after high fat diet feeding) [Gosejacob 2016]; medicine (long-chain ceramides are upregulated whereas very long-chain ceramides are downregulated in cell lines, mouse animal model, and patients with cystic fibrosis, compared with their controls. Treatment with fenretinide decreases the levels of long-chain ceramides and increases the levels of very long-chain ceramides) [Garic 2017]
Substrates and products in Homo sapiens: palmitoyl-CoA + sphinganine -> CoA + N-palmitoylsphinganine [Laviad 2012]; palmitoyl-CoA + sphingosine -> CoA + N-palmitoylsphingosine [Tidhar 2018]
Function in Homo sapiens: physiological function (ionizing radiation induces de novo synthesis of ceramide to influence HeLa cell apoptosis by specifically activating CerS isoforms 2, 5, and 6 that generate opposing anti- and pro-apoptotic ceramides in mitochondrial membranes. Isoforms CerS5 and CerS6 each confer about 50% of the C16:0 CerS baseline synthetic activity, both are required for ionizing radiation-induced activity. Isoforms CerS2, 5, and 6 might exist as heterocomplexes in HeLa cells) [Mesicek 2010]; physiological function (Lass5 interacts with succinate dehydrogenase subunit B. The C-terminal fragment of succinate dehydrogenase subunit B is required for the interaction. Lass5 and succinate dehydrogenase subunit B co-localize in COS-7 cells. Lass5 and succinate dehydrogenase subunit B expressions are up-regulated in neuroglioma tissue, and Lass5 or succinate dehydrogenase subunit B expression represses p53 or p21 reporter activity, respectively) [Jiang 2016]; physiological function overexpression of isoform Cers5 leads to accumulation of C16:0 ceramides. Presence of insulin has no effect on sphingomyelins, while palmitate treatment causes a significant decrease in several species, including the predominant C16:0 species. CerS5 knockdown reduces glycogen synthesis in the absence or presence of palmitate. Isoform CerS1 overexpression results in minor upregulation of endogenous CerS5 [Frangioudakis 2013]; physiological function (CerS5 activity is inhibited in a dominant-negative fashion by co-expression with catalytically inactive CerS5, and isoform CerS2 activity is enhanced by co-expression with a catalytically active form of CerS5 or CerS6. In a constitutive heterodimer comprising CerS5 and CerS2, the activity of CerS2 depends on the catalytic activity of CerS5. CerS dimers are formed upon rapid stimulation of ceramide synthesis by curcumin) [Laviad 2012]
Expression in Homo sapiens: up-regulated (ionizing radiation induces de novo synthesis of ceramide by specifically activating CerS isoforms 2, 5, and 6) [Mesicek 2010]; down-regulated (presence of fenritinide leads to transcriptional downregulation of Cers5) [Garic 2017]
Source tissue in Homo sapiens: skeletal muscle an age-dependent decline of both isoforms CerS1 and CerS5 mRNA expression is observed in skeletal muscle biopsies [Tosetti 2019]; HCT-116 cell [Brachtendorf 2018]; HeLa cell [Mesicek 2010, Jiang 2016]; Caco-2 cell [Mojakgomo 2015]; HEC-1-A cell [Mojakgomo 2015]; HT-29 cell [Mojakgomo 2015]
Variants in Homo sapiens: H220A/H221A (complete loss of activity) [Laviad 2012]; a mutant based on the backbone of CerS5 (which generates C16-ceramide), containing an 11-residue sequence of a loop located between the last two putative transmembrane domainsfrom CerS2 (which generates C22-C24-ceramides), is altered such that it generates C22-C24 and other ceramides. The mutant generates C22:0-ceramide and C16:0-ceramide to a similar extent but also generates C18:0-, C20:0-, and C24:1-ceramides [Tidhar 2018]
Cloning in Homo sapiens: overexpression in L6 myotubes [Frangioudakis 2013]; expression in HEK-293T cell [Tidhar 2018]
Application in Homo sapiens: medicine CerS1 and CerS5 mRNA expression is reduced in muscle biopsies from patients in advanced stage of chronic heart failure suffering from muscle wasting and frailty [Tosetti 2019]; medicine (in human wild-type p53 HCT-116 colon cancer cells, treatment with oxaliplatin or 5-fluorouracil leads to a strong increase in ceramide synthase CerS5 expression and C16:0-ceramide levels, which is not seen in HCT-116 cells lacking p53 expression. The increase in CerS5 expression occurs by stabilizing CerS5 mRNA at the 3'-UTR) [Brachtendorf 2018]; medicine (both isoforms CerS4 and CerS5 are up-regulated in endometrial and colon cancer cells. Apoptosis induction by anastrozole or 5-FU results in down-regulation of CerS4 and CerS5 in endometrial and colon cancer cells) [Mojakgomo 2015]; medicine (long-chain ceramides are upregulated whereas very long-chain ceramides are downregulated in cell lines, mouse animal model, and patients with cystic fibrosis, compared with their controls. Treatment with fenretinide decreases the levels of long-chain ceramides and increases the levels of very long-chain ceramides) [Garic 2017]

Enzyme: EC 2.3.1.291: sphingoid base N-palmitoyltransferase.
Synonyms: CerS4, CerS5, LASS5, longevity assurance homolog 5, mammalian ceramide synthase 5
KEGG pathways: Sphingolipid metabolism
BRENDA pathways: ceramide biosynthesis
MetaCyc pathways: ceramide de novo biosynthesis; sphingolipid biosynthesis (plants)
Protein in Mus musculus: Cers5 (Q9D6K9) (isoform CerS5) [Tosetti 2019]; Cers5 (Q9D6K9) [Mizutani 2005, Choi 2018, Lahiri 2005, Gosejacob 2016, Xu 2005, Garic 2017]
Names used in Mus musculus: CerS5 [Mizutani 2005]; LASS5 [Mizutani 2005, Xu 2005]; longevity assurance homolog 5 [Xu 2005]
Protein in Homo sapiens: CERS5 (Q8N5B7) (isoform CerS5) [Tosetti 2019, Tidhar 2018]; CERS5 (Q8N5B7) [Brachtendorf 2018, Mesicek 2010, Jiang 2016, Frangioudakis 2013, Laviad 2012, Garic 2017]; CERS5 (Q8N5B7), CERS4 (Q9HA82) (CERS5 (Q8N5B7): isoform CerS5; CERS4 (Q9HA82): isoform CerS4) [Mojakgomo 2015]
Names used in Homo sapiens: CerS5 [Brachtendorf 2018, Mesicek 2010, Mojakgomo 2015]; CerS4 [Mojakgomo 2015]

References:
[Tosetti 2019] Tosetti, B.; Brodesser, S.; Brunn, A.; Deckert, M.; Blueher, M.; Doehner, W.; Anker, S.D.; Wenzel, D.; Fleischmann, B.; Pongratz, C.; Peters, F.; Utermoehlen, O.; Kroenke, M. A tissue-specific screen of ceramide expression in aged mice identifies ceramide synthase-1 and ceramide synthase-5 as potential regulators of fiber size and strength in skeletal muscle (2019), Aging Cell, 19, e13049 .
[Mizutani 2005] Mizutani, Y.; Kihara, A.; Igarashi, Y. Mammalian Lass6 and its related family members regulate synthesis of specific ceramides (2005), Biochem. J., 390, 263-271 .
[Brachtendorf 2018] Brachtendorf, S.; Wanger, R.A.; Birod, K.; Thomas, D.; Trautmann, S.; Wegner, M.S.; Fuhrmann, D.C.; Bruene, B.; Geisslinger, G.; Groesch, S. Chemosensitivity of human colon cancer cells is influenced by a p53-dependent enhancement of ceramide synthase 5 and induction of autophagy (2018), Biochim. Biophys. Acta, 1863, 1214-1227 .
[Mesicek 2010] Mesicek, J.; Lee, H.; Feldman, T.; Jiang, X.; Skobeleva, A.; Berdyshev, E.V.; Haimovitz-Friedman, A.; Fuks, Z.; Kolesnick, R. Ceramide synthases 2, 5, and 6 confer distinct roles in radiation-induced apoptosis in HeLa cells (2010), Cell. Signal., 22, 1300-1307 .
[Jiang 2016] Jiang, Z.; Li, F.; Wan, Y.; Han, Z.; Yuan, W.; Cao, L.; Deng, Y.; Peng, X.; Chen, F.; Fan, X.; Liu, X.; Dai, G.; Wang, Y.; Zeng, Q.; Shi, Y.; Zhou, Z.; Chen, Y.; Xu, W.; Luo, S.; Chen, S.; Ye, X.; Mo, X.; Wu, X.; Li, Y. LASS5 interacts with SDHB and synergistically represses p53 and p21 activity (2016), Curr. Mol. Med., 16, 582-590 .
[Frangioudakis 2013] Frangioudakis, G.; Diakanastasis, B.; Liao, B.Q.; Saville, J.T.; Hoffman, N.J.; Mitchell, T.W.; Schmitz-Peiffer, C. Ceramide accumulation in L6 skeletal muscle cells due to increased activity of ceramide synthase isoforms has opposing effects on insulin action to those caused by palmitate treatment (2013), Diabetologia, 56, 2697-701 .
[Mojakgomo 2015] Mojakgomo, R.; Mbita, Z.; Dlamini, Z. Linking the ceramide synthases (CerSs) 4 and 5 with apoptosis, endometrial and colon cancers (2015), Exp. Mol. Pathol., 98, 585-592 .
[Choi 2018] Choi, S.; Snider, J.M.; Olakkengil, N.; Lambert, J.M.; Anderson, A.K.; Ross-Evans, J.S.; Cowart, L.A.; Snider, A.J. Myristate-induced endoplasmic reticulum stress requires ceramide synthases 5/6 and generation of C14-ceramide in intestinal epithelial cells (2018), FASEB J., 32, 5724-5736 .
[Lahiri 2005] Lahiri, S.; Futerman, A.H. LASS5 is a bona fide dihydroceramide synthase that selectively utilizes palmitoyl-CoA as acyl donor (2005), J. Biol. Chem., 280, 33735-33738 .
[Laviad 2012] Laviad, E.L.; Kelly, S.; Merrill, A.H.; Futerman, A.H. Modulation of ceramide synthase activity via dimerization (2012), J. Biol. Chem., 287, 21025-21033 .
[Gosejacob 2016] Gosejacob, D.; Jaeger, P.S.; Vom Dorp, K.; Frejno, M.; Carstensen, A.C.; Koehnke, M.; Degen, J.; Doermann, P.; Hoch, M. Ceramide synthase 5 is essential to maintain C16 0-ceramide pools and contributes to the development of diet-induced obesity (2016), J. Biol. Chem., 291, 6989-7003 .
[Xu 2005] Xu, Z.; Zhou, J.; McCoy, D.M.; Mallampalli, R.K. LASS5 is the predominant ceramide synthase isoform involved in de novo sphingolipid synthesis in lung epithelia (2005), J. Lipid Res., 46, 1229-1238 .
[Garic 2017] Garic, D.; De Sanctis, J.B.; Wojewodka, G.; Houle, D.; Cupri, S.; Abu-Arish, A.; Hanrahan, J.W.; Hajduch, M.; Matouk, E.; Radzioch, D. Fenretinide differentially modulates the levels of long- and very long-chain ceramides by downregulating Cers5 enzyme evidence from bench to bedside (2017), J. Mol. Med., 95, 1053-1064 .
[Tidhar 2018] Tidhar, R.; Zelnik, I.; Volpert, G.; Ben-Dor, S.; Kelly, S.; Merrill, A.; Futerman, A. Eleven residues determine the acyl chain specificity of ceramide synthases (2018), J. Biol. Chem., 293, 9912-9921 .